Dyphylline Drug Metabolism (SMP0130938)

Organism: Homo sapiens
Category: Metabolite Pathway / Metabolic

Summary
Dyphylline is a drug that is not metabolized by the human body as determined by current research and biotransformer analysis. Dyphylline passes through the liver and is then excreted from the body mainly through the kidney.

Proteins
Solute carrier organic anion transporter family member 1B1 (SLCO1B1, Q9Y6L6)

Compounds and other labels in the diagram
Dyphylline; Liver

References
PMID 29126136, PMID 10358072, PMID 10601278, PMID 10644574